MNXR202837: reaction in the MetaNetX namespace

Reaction: a fatty acid (MNXM1371144) + a lysoGb3(d18:1(4E)) (MNXM1410006) = a globoside Gb3Cer (d18:1(4E)) (MNXM1371196) + H2O (WATER)
Not balanced or not checked.

The same reaction in each source database:
- Rhea 78447: a globoside Gb3Cer (d18:1(4E)) + H2O = a lysoGb3(d18:1(4E)) + a fatty acid
